Protein: Pde4b (phosphodiesterase 4B)
Species: Rattus norvegicus
Database: PhosphoSitePlus regulatory sites
Protein type: EC 3.1.4.53; Nucleotide Metabolism - purine; Phosphodiesterase
UniProt: P14646

Modified sites with a known effect (1):
- S133 phosphorylation: GHSQRREsFLYRSDS | function: enzymatic activity, induced | PMID 12441002
